DNMT3A-EZH2 complex
Homo sapiens, CORUM

DNMT3A is responsible for de novo DNA methylation. It catalyzes the transfer of methyl groups to the CpG-rich regions of active chromatin, leading to gene inactivation, and participates in cell differentiation, development, preservation of chromosomal integrity, parental imprinting, and X-chromosome inactivation. EZH2 interacts with the conserved PHD-like motifs in DNMT3A and DNMT3B, and direct physical contact between EZH2 and DNMT3A is necessary to control CpG methylation of promoters in the EZH2 target genes MYT1, WNT1, KCNA1, and CRN1. CDK1 could compete with EZH2 to bind to the PHD-like motif of DNMT3A. DNMT3A mutation-induced CDK1 overexpression promotes leukemogenesis by modulating the interaction between EZH2 and DNMT3A (PMID: 34067359).

Functions: DNA (cytosine-5-)-methyltransferase activity; lysine N-methyltransferase activity
Disease: DNMT3A mutations are frequently identified in acute myeloid leukemia (AML) and indicate poor prognosis (PMID: 34067359).
Drugs: The two DNMT inhibitors azacitidine (5-Aza) and decitabine are hypomethylating agents (HMAs) currently approved for clinical use (PMID: 29301553). They are the most commonly used nucleoside agents in cancer. After cellular uptake, the first limiting step is the ATP-dependent phosphorylation of nucleosides to form monophosphorylated nucleotides. These monophosphorylated nucleotides are incorporated into DNA in the place of cytosine. Then, DNMTs recognize the azacytosine-guanine dinucleotide and catalyze the methylation reaction by forming a covalent bond with the cytosine ring. The covalent complex at C6 cannot be resolved through b-elimination, because of the presence of a nitrogen atom at position 5. Covalently trapped DNMTs are degraded, resulting in the depletion of cellular DNMTs. Decitabine can decrease DNMT1 and DNMT3A expression, reversing abnormal transcription activation, while azacitidine only targets DNMT1 (PMID: 34452630).
Cell line: HEK293T cells, OCI-AML3 cells
Purification: coimmunoprecipitation; fluorescent resonance energy transfer; western blot; flag tag
Reference: PMID 34067359

Subunits (2):
- DNMT3A (DNA methyltransferase 3 alpha): DNA (cytosine-5)-methyltransferase 3A
- EZH2 (enhancer of zeste 2 polycomb repressive complex 2 subunit): Histone-lysine N-methyltransferase EZH2
